MNXR202182: reaction in the MetaNetX namespace

Reaction: (2E)-butenoyl-[ACP] + AMP = holo-[ACP] + (2E)-but-2-enoyl-AMP
Not balanced or not checked.

The same reaction in each source database:
- Rhea 74907: (2E)-but-2-enoyl-AMP + holo-[ACP] = (2E)-butenoyl-[ACP] + AMP + H(+)
